SynGO synapse annotation of Tprg1l
GO-CAM causal activity model. Organism: Rattus norvegicus.
Rationale: Fig. 1E shows the association of Mover with synaptic vesicles by pre-embedding immunogold labeling. The supporting paper (PMID 23723986) shows immunogold localization of mover to the cytoplasmic surface of synaptic vesicles in a biochemical synaptic vesicle preparation. 18/01/2021 Dnyanada: The specificity of the anti-mover antibody was verified in S2, where western blot analyses showed an almost complete loss of Mover protein upon KD-shRNA expression while expression of the mismatched control shRNA had no effect as compared to wild-type controls.. Experimental description: Sprague Dawly rats were injected with AAV particles into the VCN at P2 as described earlier (p. 530; Exp. Procedues). P12/P13 rats previously injected with AAV particles ... (p. 530)

Annotated activities:
1. activity of Tprg1l [PMID 26212709]
   occurs in: extrinsic component of synaptic vesicle membrane (part of calyx of Held) [PMID 26212709]

2. activity of Tprg1l [PMID 26212709]
   occurs in: extrinsic component of synaptic vesicle membrane (part of glutamatergic synapse (part of brainstem)) [PMID 26212709]

Gene products: Tprg1l